A KEGG ortholog group

Reactions catalysed:
ATP + D-Allose <=> ADP + D-Allose 6-phosphate (R03576)

Pathways:
Fructose and mannose metabolism (map00051)
Metabolic pathways (map01100)
Microbial metabolism in diverse environments (map01120)

Functional classification:
Enzymes > 2. Transferases > 2.7  Transferring phosphorus-containing groups > 2.7.1  Phosphotransferases with an alcohol group as acceptor > 2.7.1.55  this ortholog

Name of this ortholog: allose kinase
KEGG ortholog K00881
Symbol: alsK
EC: 2.7.1.55

Genes in model organisms:
Escherichia coli K-12 MG1655: alsK

Cross-references:
COG: COG1940
GO: 0008787

References:
Kim C et al. The D-allose operon of Escherichia coli K-12. J Bacteriol 179:7631-7 (1997) PMID:9401019
